The Metal Ion Ionophore, Pyrithione (Pyrithione) Family (TC 2.B.97)

Transporter Classification Database family. Class 2: Electrochemical Potential-driven Transporters; subclass 2.B: Nonribosomally synthesized porters.

The Metal Ion Ionophore, Pyrithione (Pyrithione) Family Pyrithione (2-mercapto pyridine-N-oxide) is a heavy metal (Zn2+, Fe2+ and Cu2+) ionophore that transports itself with or without metal ions across cell membranes. It can function as a metal ion uptake transporter because of the negative membrane potential in most cells including bacterial, archaea and eukaryotes. The reverse reaction, efflux of these ions can be catalyzed by CopA (a copper exporting ATPase; 3.A.3.5.5) and ZntA (a Zn2+ exporting ATPase (3.A.3.6.2). Two transporters, FepC (TC# 3.A.1.14.2) and MetQ (TC# 3.A.1.24.1) may be capable to taking up both pyrithione and its metal conjugates (Salcedo-Sora et al. 2021). Zinc-pyrithione activates the volume-regulated anion channel, VRAC (TC# 1.A.25.3.1)), through an antioxidant-sensitive mechanism (Figueroa and Denton 2021). A direct way to determine zinc transport kinetics using an assay based on a zinc-specific fluorescent dye, FluoZin-3 has been described (Ben Yosef et al. 2023).